EC 3.2.1.98: glucan 1,4-alpha-maltohexaosidase

Reaction catalysed:
- Hydrolysis of (1->4)-alpha-D-glucosidic linkages in amylaceous polysaccharides, to remove successive maltohexaose residues from the non-reducing chain ends
Other names: exo-maltohexaohydrolase; G6-amylase; maltohexaose-producing amylase
Comments:
- cf. EC 3.2.1.2, which removes successive maltose residues; EC 3.2.1.3, which removes successive glucose residues; EC 3.2.1.60, which removes successive maltotetraose residues and EC 3.2.1.116, which removes successive maltotriose residues.
- The products have the alpha-configuration.
Class: Hydrolases (EC 3.-.-.-) > Glycosylases (EC 3.2.-.-) > Glycosidases, i.e. enzymes hydrolyzing O- and S-glycosyl compounds (EC 3.2.1.-)
Cofactors recorded on its proteins: Ca(2+) (1), Na(+) (1)
Pathways recorded on its proteins:
- Glycan degradation; starch degradation (1)

Swiss-Prot proteins (1 in 1 organisms):
- Bacillus sp. (strain 707): P19571
